Increase, Myocardial and vascular structural remodeling leads to Increase, Cardiovascular aging
Key event relationship 3814, AOP-Wiki
Upstream event: Increase, Myocardial and vascular structural remodeling
Downstream event: Increase, Cardiovascular aging

Part of:
- Binding and activation of AhR lead to cardiovascular aging (AOP 645)